MNXR200451: reaction in the MetaNetX namespace

Reaction: CMP + LS-tetrasaccharide a + H(+) = CMP-N-acetyl-beta-neuraminate + beta-D-Gal-(1->3)-beta-D-GlcNAc-(1->3)-beta-D-Gal-(1->4)-D-Glc
Mass and charge balanced.
Compounds:
- CMP (MNXM1103302; chebi:60377), C9H12N3O8P, charge -2, SMILES NC1=NC(=O)N([C@@H]2O[C@H](COP(=O)([O-])[O-])[C@@H](O)[C@H]2O)C=C1
- LS-tetrasaccharide a (MNXM1560091; metacycM:CPD-26516), C37H61N2O29, charge -1, SMILES CC(=O)N[C@H]1[C@H](O[C@H]2[C@@H](O)[C@@H](CO)O[C@@H](O[C@H]3[C@H](O)[C@@H](O)C(O)O[C@@H]3CO)[C@@H]2O)O[C@H](CO)[C@@H](O)[C@@H]1O[C@@H]1O[C@H](CO)[C@H](O)[C@H](O[C@@]2(C(=O)[O-])C[C@H](O)[C@@H](NC(C)=O)[C@H]([C@H](O)[C@H](O)CO)O2)[C@H]1O
- H(+) (MNXM1; mnx:PROTON), H, charge 1, SMILES [H+]
- CMP-N-acetyl-beta-neuraminate (MNXM1103953; chebi:57812), C20H29N4O16P, charge -2, SMILES CC(=O)N[C@H]1[C@H]([C@H](O)[C@H](O)CO)O[C@](OP(=O)([O-])OC[C@H]2O[C@@H](N3C=CC(N)=NC3=O)[C@H](O)[C@@H]2O)(C(=O)[O-])C[C@@H]1O
- beta-D-Gal-(1->3)-beta-D-GlcNAc-(1->3)-beta-D-Gal-(1->4)-D-Glc (MNXM733643; chebi:30248), C26H45NO21, charge 0, SMILES CC(=O)N[C@H]1[C@H](O[C@H]2[C@@H](O)[C@@H](CO)O[C@@H](O[C@H]3[C@H](O)[C@@H](O)C(O)O[C@@H]3CO)[C@@H]2O)O[C@H](CO)[C@@H](O)[C@@H]1O[C@@H]1O[C@H](CO)[C@H](O)[C@H](O)[C@H]1O
EC numbers: 2.4.1

The same reaction in each source database:
- MetaCyc RXN-23987: CMP-N-acetyl-beta-neuraminate + lacto-N-tetraose => LS-tetrasaccharide a + CMP + H+
